# AauR (aauR, PA1335)

Organism: Pseudomonas aeruginosa PAO1
Location: Cytoplasmic
General function: regulation of transcription, DNA-templated, phosphorelay signal transduction system
Specific function: ATP binding, transcription factor binding, DNA binding, sequence-specific DNA binding, phosphorelay sensor kinase activity